# TA1 receptor
Class: G protein-coupled receptor
Family: Trace amine receptor
Genes: human TAAR1; mouse Taar1; rat Taar1

Ligands:
- Endogenous: β-phenylethylamine (agonist, full agonist; pEC50 6.3-7.4; mouse; PMID 17218486, 17212650, 19725810)
- Endogenous: β-phenylethylamine (agonist, full agonist; pEC50 6.2-7.0; human; PMID 11459929, 18524885, 17038507, 18602830, 19725810, 22073124)
- Endogenous: β-phenylethylamine (agonist, full agonist; pEC50 6.4-6.6; rat; PMID 17218486, 11723224)
- Endogenous: 3-iodothyronamine (agonist, full agonist; pEC50 6.5-7.0; mouse; PMID 15146179, 16451074, 17497842)
- Endogenous: 3-iodothyronamine (agonist, full agonist; pEC50 7.5-7.9; rat; PMID 15146179, 16451074, 17497842)
- Endogenous: tyramine (agonist; pKi 6.4; mouse; PMID 19892733)
- Endogenous: tyramine (agonist, full agonist; pEC50 6.9-7.2; rat; PMID 17218486, 11723224, 19892733)
- Endogenous: tyramine (agonist, full agonist; pEC50 5.8-6.7; human; PMID 11459929, 18524885, 17038507, 19892733, 19725810, 22073124)
- Endogenous: tyramine (agonist, full agonist; pEC50 6.2-7.1; mouse; PMID 17218486, 17212650, 19892733, 19725810)
- Endogenous: tyramine (agonist, full agonist; pKi 7.2; rat; PMID 19892733)
- Approved drug: dexamfetamine (agonist, full agonist; pEC50 6.7-8.7; mouse; PMID 17218486, 17212650)
- Approved drug: dexamfetamine (agonist, full agonist; pEC50 6.1-6.4; rat; PMID 17218486, 11723224)
- Approved drug: dexamfetamine (agonist, full agonist; pEC50 6.0-6.9; human; PMID 18524885, 22037049)
- 2-phenyl-propylamine (agonist; pEC50 6.5-7.0; human; PMID 17038507)
- R(-)amphetamine (agonist, full agonist; pEC50 6.6; human; PMID 18524885)
- R(-)amphetamine (agonist, full agonist; pEC50 5.3-7.2; mouse; PMID 17218486, 17212650)
- R(-)amphetamine (agonist, full agonist; pEC50 6.2; human; PMID 22037049)
- R(-)amphetamine (agonist, partial agonist; pEC50 6.5-6.7; rat; PMID 17218486, 11723224)
- RO5166017 (agonist, full agonist; pKi 8.6; rat; PMID 21525407)
- RO5166017 (agonist, full agonist; pEC50 7.3; human; PMID 21525407)
- RO5166017 (agonist, full agonist; pKi 7.5; human; PMID 21525407)
- RO5166017 (agonist, full agonist; pEC50 7.9; rat; PMID 21525407)
- RO5166017 (agonist, partial agonist; pKi 8.7; mouse; PMID 21525407)
- RO5166017 (agonist, partial agonist; pEC50 8.5; mouse; PMID 21525407)
- RO5256390 (agonist, partial agonist; PMID 32246467)
- [3H]tyramine (agonist, full agonist; pKd 7.7; human; PMID 11459929)
- octopamine (agonist, full agonist; pEC50 4.8-5.8; human; PMID 11459929, 18524885, 17038507, 19725810, 22073124)
- octopamine (agonist, full agonist; pEC50 5.4-5.8; mouse; PMID 17212650, 19725810)
- octopamine (agonist, full agonist; pEC50 5.9; rat; PMID 11723224)
- ractopamine (agonist; pEC50 4.8; mouse; PMID 24799633)
- ralmitaront (agonist; pEC50 7.2; human)
- ulotaront (agonist, selective; pIC50 6.8; human; PMID 31371483)
- EPPTB (antagonist, inverse agonist; pKi 9.0; mouse; PMID 21237643, 19892733)
- EPPTB (antagonist, inverse agonist; pIC50 5.1; human; PMID 19892733)
- EPPTB (antagonist, inverse agonist; pIC50 5.4; rat; PMID 19892733)
- EPPTB (antagonist, inverse agonist; pKi 6.0; rat; PMID 19892733)
- EPPTB (antagonist, inverse agonist; pIC50 7.7; mouse; PMID 19892733)

Rank order of potency: tyramine > β-phenylethylamine > octopamine = dopamine (Human)
Rank order of potency: tyramine > β-phenylethylamine > octopamine = dopamine (Mouse)
Rank order of potency: tyramine > β-phenylethylamine > octopamine = dopamine (None)
Rank order of potency: tyramine > β-phenylethylamine > octopamine = dopamine (Rat)